1,6-anhydro-N-acetylmuramate degradation in Vibrio parahaemolyticus serotype O3:K6 (strain RIMD 2210633)

Class: Amino-sugar metabolism

Member: Anhydro-N-acetylmuramic acid kinase, gene anmK (VP0544), UniProt Q87S80, EC 2.7.1.170
  1,6-anhydro-N-acetyl-beta-muramate + ATP + H2O = N-acetyl-D-muramate 6-phosphate + ADP + H(+) [RHEA:24952]
  Evidence for the pathway: by sequence model
Member: N-acetylmuramic acid 6-phosphate etherase 1, gene murQ1 (VP0543), UniProt Q87S81, EC 4.2.1.126
  N-acetyl-D-muramate 6-phosphate + H2O = N-acetyl-D-glucosamine 6-phosphate + (R)-lactate [RHEA:26410]
  Evidence for the pathway: by sequence model
Member: N-acetylmuramic acid 6-phosphate etherase 2, gene murQ2 (VPA1743), UniProt Q87FD6, EC 4.2.1.126
  N-acetyl-D-muramate 6-phosphate + H2O = N-acetyl-D-glucosamine 6-phosphate + (R)-lactate [RHEA:26410]
  Function: Specifically catalyzes the cleavage of the D-lactyl ether substituent of MurNAc 6-phosphate, producing GlcNAc 6-phosphate and D-lactate. Together with AnmK, is also required for the utilization of anhydro-N-acetylmuramic acid (anhMurNAc) either imported from the medium or derived from its own cell wall murein, and thus plays a role in cell wall recycling.
  Evidence for the pathway: by sequence model
